Caption: Reaction pathway.
Paper: Synthesis, Characterization, Acetylcholinesterase Inhibition, Molecular Modeling and Antioxidant Activities of Some Novel Schiff Bases Derived from 1-(2-Ketoiminoethyl)piperazines. Saleh M. Salga, et al. Molecules. 2011 Nov;16(11):9316-9330. PMC6264571, SF1
Pathway figure: Reaction pathway
